# SYCP1 (synaptonemal complex protein 1)

Organism: Homo sapiens
Source: CollecTRI2
Regulator class: candidate transcription cofactor
Content: signed links from curated resources and from text mining of abstracts (ExTRI2); counts in brackets are statements of an increase or a decrease

Activated targets (3):
- AGRN (agrin): ExTRI2 (3 up, 0 down); PMID 21068333
- NPPA (natriuretic peptide A): ExTRI2; PMID 22678827
- SYCE3 (synaptonemal complex central element protein 3): ExTRI2; PMID 21637789

Repressed targets (4):
- IKBKB (inhibitor of nuclear factor kappa B kinase subunit beta): ExTRI2; PMID 23743204
- SNAI1 (snail family transcriptional repressor 1): ExTRI2; PMID 32973332
- SLC14A1 (solute carrier family 14 member 1 (Kidd blood group)): ExTRI2; PMID 31958845
- IL6 (interleukin 6): ExTRI2; PMID 22992031

Targets with no sign in the literature, given a positive sign by the database's default rules (3):
- SLC25A19 (solute carrier family 25 member 19): ExTRI2; PMID 17367390
- PGK1 (phosphoglycerate kinase 1): ExTRI2; PMID 9771647
- CDH11 (cadherin 11): ExTRI2; PMID 9286707
